Reaction: 1,2-Diacyl-sn-glycerol(16:0/22:6(4Z,7Z,10Z,13Z,16Z,19Z)) (MNXM1091518) + CDP-choline (MNXM1103046) = Phosphatidylcholine(16:0/22:6(4Z,7Z,10Z,13Z,16Z,19Z)) (MNXM1093731) + CMP (MNXM1103302)
Not balanced or not checked.
Compounds:
- 1,2-Diacyl-sn-glycerol(16:0/22:6(4Z,7Z,10Z,13Z,16Z,19Z)) (MNXM1091518; biggM:12dgr160226n3)
- CDP-choline (MNXM1103046; chebi:58779), C14H25N4O11P2, charge -1, SMILES C[N+](C)(C)CCOP(=O)([O-])OP(=O)([O-])OC[C@H]1O[C@@H](N2C=CC(N)=NC2=O)[C@H](O)[C@@H]1O
- Phosphatidylcholine(16:0/22:6(4Z,7Z,10Z,13Z,16Z,19Z)) (MNXM1093731; biggM:pc160226n3)
- CMP (MNXM1103302; chebi:60377), C9H12N3O8P, charge -2, SMILES NC1=NC(=O)N([C@@H]2O[C@H](COP(=O)([O-])[O-])[C@@H](O)[C@H]2O)C=C1

The same reaction in each source database:
- BiGG: CMP C9H12N3O8P + H+ + Phosphatidylcholine(16:0/22:6(4Z,7Z,10Z,13Z,16Z,19Z)) = CDPcholine C14H25N4O11P2 + 1,2-Diacyl-sn-glycerol(16:0/22:6(4Z,7Z,10Z,13Z,16Z,19Z))

Names: CDP-choline: diacylglycerol choline phosphotransferase (16:0/22:6(4Z,7Z,10Z,13Z,16Z,19Z))

Source identifiers: BiGG CHOPT_PALM_DHA_c
MetaNetX MNXR155273
